MNXR191766: reaction in the MetaNetX namespace

Reaction: a mycofactocinol (MNXM1134531) + (1R,4S)-1-hydroxylimonen-2-one (MNXM734443) = a mycofactocinone (MNXM1134532) + (1R,2R,4S)-limonene-1,2-diol (MNXM2884)
Not balanced or not checked.
Compounds:
- a mycofactocinol (MNXM1134531; metacycM:Mycofactocinols), C19H26NO8*, charge 0, SMILES [*]O[C@H]1[C@H](O)[C@@H](O)[C@H](OC2=CC=C(CC3NC(O)=C(O)C3(C)C)C=C2)O[C@@H]1CO
- (1R,4S)-1-hydroxylimonen-2-one (MNXM734443; chebi:50245), C10H16O2, charge 0, SMILES C=C(C)[C@H]1CC[C@@](C)(O)C(=O)C1
- a mycofactocinone (MNXM1134532; metacycM:Mycofactocinones), C19H24NO8*, charge 0, SMILES [*]O[C@H]1[C@H](O)[C@@H](O)[C@H](OC2=CC=C(CC3NC(=O)C(=O)C3(C)C)C=C2)O[C@@H]1CO
- (1R,2R,4S)-limonene-1,2-diol (MNXM2884; chebi:50244), C10H18O2, charge 0, SMILES C=C(C)[C@H]1CC[C@@](C)(O)[C@H](O)C1
EC numbers: 1.1.98

The same reaction in each source database:
- MetaCyc RXN-9411: (1R,2R,4S)-limonene-1,2-diol + a mycofactocinone => (1R,4S)-1-hydroxymenth-8-en-2-one + a mycofactocinol
